SMARCA2: innate immunity interactions
Curated in InnateDB. Organism: Homo sapiens.

- CEBPA interacts with SMARCA2 (physical association). affinity chromatography technology, PMID 16452305; coimmunoprecipitation, epithelial cell, breast adenocarcinoma cell line, PMID 19054766
- CYLD physically interacts with SMARCA2 (physical interaction). chromatin immunoprecipitation assays, epithelial cell, breast carcinoma cell, PMID 16135788
- Complex of 4 interactors (physical association; CAMP dna). chromatin immunoprecipitation assay, epithelial cell of lung, lung adenocarcinoma cell line, PMID 25078430
- SMARCA2 interacts with SMARCE1 (physical association). coimmunoprecipitation, epithelial cell, breast carcinoma cell, PMID 16135788; affinity chromatography technology, PMID 14559996; affinity chromatography technology, PMID 20460684; affinity chromatography technology, PMID 20305087
- SMARCA2 physically interacts with RAP1A (physical interaction). antibody array, umbilical vein endothelial cell line, PMID 15207703
- VDR interacts with SMARCA2 (physical association; VDR dna). chromatin immunoprecipitation assay, epithelial cell, breast adenocarcinoma cell line, PMID 19054766